Relations of Homo sapiens GABRQ in Comparative Toxicogenomics Database, through Pathway Commons

GABRQ is affected by N(alpha)-methyl-L-tryptophan [PMID 31054353]; benzo[a]pyrene [PMID 27901495]; butanal [PMID 26079696]; cadmium atom [PMID 35301059]; cisplatin [PMID 27392435]; cyclosporin A [PMID 27989131]; lead(0) [PMID 28903495]; sodium arsenite [PMID 34032870]; sunitinib [PMID 31533062]; valproic acid [PMID 28001369, 29154799, 32428529].